Tnni3 (troponin I, cardiac 3)
Mus musculus, PhosphoSitePlus regulatory sites

Protein type: Actin-binding; Motility/polarity/chemotaxis; Motor
UniProt: P48787

Modified sites with a known effect (5):
- S23 phosphorylation: PAPVRRRsSANYRAY | domain Troponin-I_N | function: activity, induced; activity, inhibited; protein conformation; phosphorylation | process: cytoskeletal reorganization | note: TNNI3 transgenic and gene transfer of S22/23D showed faster relaxation times. ; ROCK II induced desensitization to Ca++ and depression in maximal tension. | PMID 12923217; 15507454; 15774859; 17010989; 17615373; 20083117; 22527640; 8530519
- S24 phosphorylation: APVRRRSsANYRAYA | domain Troponin-I_N | function: activity, induced; activity, inhibited; protein conformation; phosphorylation | process: cytoskeletal reorganization | note: TNNI3 transgenic and gene transfer of S22/23D showed faster relaxation times. ; ROCK II induced desensitization to Ca++ and depression in maximal tension. | PMID 12923217; 15507454; 15774859; 17010989; 17615373; 20083117; 22527640; 8530519
- S43 phosphorylation: AKKKSKIsASRKLQL | function: activity, induced; activity, inhibited; protein conformation | process: cell motility, altered; cytoskeletal reorganization | note: slows rate of contraction and relaxation | PMID 12003851; 12181153; 12923217; 14726296; 17010989; 19426736; 20083117; 22527640
- S45 phosphorylation: KKSKISAsRKLQLKT | function: activity, induced; activity, inhibited; protein conformation | process: cell motility, altered; cytoskeletal reorganization | note: slows rate of contraction and relaxation | PMID 12003851; 12181153; 12923217; 14726296; 17010989; 17872964; 19426736; 20083117
- T144 phosphorylation: RGKFKRPtLRRVRIS | domain Troponin | function: activity, induced; activity, inhibited; protein conformation; phosphorylation | process: cytoskeletal reorganization; signaling pathway regulation | note: regulates contractibility of cardiac myocytes; ROCK II induced desensitization to Ca++ and depression in maximal tension. | PMID 12923217; 15774859; 17010989; 19426736; 22527640; 24772522
